Pathway: L-arginine biosynthesis
Organism: Erwinia tasmaniensis (strain DSM 17950 / CFBP 7177 / CIP 109463 / NCPPB 4357 / Et1/99)

Class: Amino-acid biosynthesis

Regulator: Arginine repressor, gene argR (ETA_02970), UniProt B2VGW6
  Location: Cytoplasm
  Function: Regulates arginine biosynthesis genes.

Sub-pathway: L-ornithine from N(2)-acetyl-L-ornithine (linear)
Step 1 of 1: Acetylornithine deacetylase, gene argE (ETA_01340), UniProt B2VGA3, EC 3.5.1.16
  N(2)-acetyl-L-ornithine + H2O = L-ornithine + acetate [RHEA:15941]
  Cofactors: Zn(2+), Co(2+), glutathione
  Location: Cytoplasm
  Evidence for the pathway: by sequence model

Sub-pathway: L-arginine from L-ornithine and carbamoyl phosphate
Step 1 of 3: Ornithine carbamoyltransferase, gene argI (ETA_03640), UniProt B2VL36, EC 2.1.3.3
  carbamoyl phosphate + L-ornithine = L-citrulline + phosphate + H(+) [RHEA:19513]
  Location: Cytoplasm
  Evidence for the pathway: by sequence model
Step 2 of 3: Argininosuccinate synthase, gene argG (ETA_01360), UniProt B2VGA8, EC 6.3.4.5
  L-citrulline + L-aspartate + ATP = 2-(N(omega)-L-arginino)succinate + AMP + diphosphate + H(+) [RHEA:10932]
  Location: Cytoplasm
  Evidence for the pathway: by sequence model
Step 3 of 3: Argininosuccinate lyase, gene argH (ETA_01370), UniProt B2VGA9, EC 4.3.2.1
  2-(N(omega)-L-arginino)succinate = fumarate + L-arginine [RHEA:24020]
  Location: Cytoplasm
  Evidence for the pathway: by sequence model
